Ligand: VIP
Organism: Homo sapiens
Protein name: VIP peptides

Receptors in cell-cell communication lists:
1. VIPR2 (Vasoactive intestinal polypeptide receptor 2): listed by Baccin 2019 (via LIANA), CellCall (via LIANA), CellChatDB (via LIANA), CellChatDB v2, CellPhoneDB (via LIANA), CellPhoneDB v5, CellTalkDB, Cellinker (via LIANA), ConnectomeDB2025, EMBRACE (via LIANA), Guide to Pharmacology (via LIANA), HPMR (via LIANA), LIANA consensus, LRdb, NeuronChatDB, NicheNet v1, NicheNet v2, OmniPath ligrecextra, Pavlicev 2017, Qiao 2014, Ramilowski 2015, connectomeDB2020, iTALK; VIP signalling; secreted signaling; KEGG: hsa04080; Signaling by Vasoactive Intestinal Peptide; ligand-receptor; Neuropeptide; secreted ligand; literature supported; stimulation; PMID 16930633, 12220741, 10801840, 9454823, 9928018, 10570056, 11931347, 9437714, 9152366, 9726637, 8146174, 12488235
2. VIPR1 (Vasoactive intestinal polypeptide receptor 1): listed by Baccin 2019 (via LIANA), CellChatDB (via LIANA), CellChatDB v2, CellPhoneDB (via LIANA), CellPhoneDB v5, CellTalkDB, Cellinker (via LIANA), ConnectomeDB2025, EMBRACE (via LIANA), Guide to Pharmacology (via LIANA), HPMR (via LIANA), LIANA consensus, LRdb, NeuronChatDB, NicheNet v1, NicheNet v2, OmniPath ligrecextra, Pavlicev 2017, Qiao 2014, Ramilowski 2015, connectomeDB2020, iTALK; VIP signalling; secreted signaling; Signaling by Vasoactive Intestinal Peptide; ligand-receptor; Neuropeptide; secreted ligand; literature supported; stimulation; PMID 10655512, 11027527, 8791009, 8074647, 16930633, 9928018, 9437714, 10801840, 10570056, 8390245, 11931347, 9726637, 9152366, 9454823, 15247290, 807467, 10655511, 36385145, 12488235, 11897681
3. ADCYAP1R1 (Pituitary adenylate cyclase-activating polypeptide type I receptor): listed by Baccin 2019 (via LIANA), CellCall (via LIANA), CellPhoneDB v5, CellTalkDB, Cellinker (via LIANA), ConnectomeDB2025, EMBRACE (via LIANA), Guide to Pharmacology (via LIANA), LIANA consensus, LRdb, NicheNet v1, NicheNet v2, OmniPath ligrecextra, Pavlicev 2017, Ramilowski 2015, connectomeDB2020, iTALK; Signaling by Vasoactive Intestinal Peptide; ligand-receptor; secreted ligand; literature supported; stimulation; PMID 10583729, 16930633, 11931347, 8146174, 12488235
4. SCTR (Secretin receptor): listed by Baccin 2019 (via LIANA), CellChatDB v2, CellPhoneDB v5, CellTalkDB, Cellinker (via LIANA), ConnectomeDB2025, EMBRACE (via LIANA), Guide to Pharmacology (via LIANA), LIANA consensus, LRdb, NicheNet v1, NicheNet v2, OmniPath ligrecextra, Ramilowski 2015, connectomeDB2020, iTALK; VIP signalling; secreted signaling; Signaling by Vasoactive Intestinal Peptide; ligand-receptor; secreted ligand; inferred from the human pair; literature supported; stimulation; PMID 21597914, 8390245, 1646711
5. NPR3 (Atrial natriuretic peptide receptor 3): listed by CellTalkDB, ConnectomeDB2025, EMBRACE (via LIANA), LIANA consensus, LRdb, OmniPath ligrecextra, Ramilowski 2015, iTALK; inferred from the human pair; putative; PMID 16723209
6. TSHR (Thyrotropin receptor): listed by CellCall (via LIANA), CellTalkDB, LIANA consensus, LRdb, NicheNet v1, OmniPath ligrecextra; predicted; PMID 32196115
7. ADRB2 (Beta-2 adrenergic receptor): listed by CellTalkDB, LIANA consensus, LRdb, NicheNet v1, OmniPath ligrecextra; predicted; PMID 32196115
8. ADRB3 (Beta-3 adrenergic receptor): listed by CellTalkDB, LIANA consensus, LRdb, NicheNet v1, OmniPath ligrecextra; predicted; PMID 32196115
9. GPR20 (G protein-coupled receptor 20): listed by CellTalkDB, LIANA consensus, LRdb, NicheNet v1, OmniPath ligrecextra; predicted; PMID 32196115
10. GPR84 (G protein-coupled receptor 84): listed by CellTalkDB, LIANA consensus, LRdb, NicheNet v1, OmniPath ligrecextra; predicted; PMID 32196115
11. PTH1R (Parathyroid hormone/parathyroid hormone-related peptide receptor): listed by CellTalkDB, LIANA consensus, LRdb, NicheNet v1, OmniPath ligrecextra; predicted; PMID 32196115
12. RAMP2 (Receptor activity-modifying protein 2): listed by CellTalkDB, LIANA consensus, LRdb, NicheNet v1, OmniPath ligrecextra; predicted; PMID 23745705
13. RAMP3 (Receptor activity-modifying protein 3): listed by CellTalkDB, LIANA consensus, LRdb, NicheNet v1, OmniPath ligrecextra; predicted; PMID 23745705
14. ADRB1 (Beta-1 adrenergic receptor): listed by CellCall (via LIANA), Cellinker (via LIANA), LIANA consensus, NicheNet v1; predicted
15. AVPR1A (Vasopressin V1a receptor): listed by CellPhoneDB (via LIANA), CellTalkDB, LIANA consensus, NicheNet v1; predicted; PMID 32103204
16. DPP4 (Dipeptidyl peptidase 4): listed by CellPhoneDB (via LIANA), CellTalkDB, Cellinker (via LIANA), LIANA consensus; PMID 26919392
17. RAMP1 (Receptor activity-modifying protein 1): listed by CellTalkDB, LIANA consensus, NicheNet v1; predicted; PMID 15361343
18. ADORA2A (Adenosine receptor A2a): listed by NicheNet v1; predicted
19. ADORA2B (Adenosine receptor A2b): listed by NicheNet v1; predicted
20. AVPR2 (Vasopressin V2 receptor): listed by NicheNet v1; predicted
21. CALCR (Calcitonin receptor): listed by NicheNet v1; predicted
22. CALCRL (Calcitonin gene-related peptide type 1 receptor): listed by NicheNet v1; predicted
23. CRHR1 (Corticotropin-releasing hormone receptor 1): listed by NicheNet v1; predicted
24. CRHR2 (Corticotropin-releasing hormone receptor 2): listed by NicheNet v1; predicted
25. DRD1 (Dopamine receptor D1): listed by NicheNet v1; predicted
26. DRD5 (Dopamine receptor D5): listed by NicheNet v1; predicted
27. FSHR (Follicle-stimulating hormone receptor): listed by NicheNet v1; predicted
28. GCGR (Glucagon receptor): listed by NicheNet v1; predicted
29. GHRHR (Growth hormone-releasing hormone receptor): listed by NicheNet v1; predicted
30. GIPR (Gastric inhibitory polypeptide receptor): listed by NicheNet v1; predicted
31. GLP1R (Glucagon-like peptide 1 receptor): listed by NicheNet v1; predicted
32. GLP2R (Glucagon-like peptide 2 receptor): listed by NicheNet v1; predicted
33. GPBAR1 (G protein-coupled bile acid receptor 1): listed by NicheNet v1; predicted
34. GPR15 (G protein-coupled receptor 15): listed by NicheNet v1; predicted
35. GPR150 (Probable G protein-coupled receptor 150): listed by NicheNet v1; predicted
36. GPR176 (G protein-coupled receptor 176): listed by NicheNet v1; predicted
37. GPR25 (C-X-C chemokine receptor GPR25): listed by NicheNet v1; predicted
38. GPR27 (Probable G protein-coupled receptor 27): listed by NicheNet v1; predicted
39. GPR45 (Probable G protein-coupled receptor 45): listed by NicheNet v1; predicted
40. GPR83 (G protein-coupled receptor 83): listed by NicheNet v1; predicted
41. HRH2 (Histamine H2 receptor): listed by NicheNet v1; predicted
42. HTR4 (5-hydroxytryptamine receptor 4): listed by NicheNet v1; predicted
43. HTR6 (5-hydroxytryptamine receptor 6): listed by NicheNet v1; predicted
44. HTR7 (5-hydroxytryptamine receptor 7): listed by NicheNet v1; predicted
45. LHCGR (Lutropin-choriogonadotropic hormone receptor): listed by NicheNet v1; predicted
46. MC1R (Melanocyte-stimulating hormone receptor): listed by NicheNet v1; predicted
47. MC2R (Adrenocorticotropic hormone receptor): listed by NicheNet v1; predicted
48. MC3R (Melanocortin receptor 3): listed by NicheNet v1; predicted
49. MC4R (Melanocortin receptor 4): listed by NicheNet v1; predicted
50. MC5R (Melanocortin receptor 5): listed by NicheNet v1; predicted
51. NPSR1 (Neuropeptide S receptor): listed by NicheNet v1; predicted
52. PTGDR (Prostaglandin D2 receptor): listed by NicheNet v1; predicted
53. PTGER2 (Prostaglandin E2 receptor EP2 subtype): listed by NicheNet v1; predicted
54. PTGER4 (Prostaglandin E2 receptor EP4 subtype): listed by NicheNet v1; predicted
55. PTGIR (Prostacyclin receptor): listed by NicheNet v1; predicted
56. PTH2R (Parathyroid hormone 2 receptor): listed by NicheNet v1; predicted
57. RXFP1 (Relaxin receptor 1): listed by NicheNet v1; predicted
58. RXFP2 (Relaxin receptor 2): listed by NicheNet v1; predicted
59. TAAR1 (Trace amine-associated receptor 1): listed by NicheNet v1; predicted